LINC02108 (Homo sapiens): relations recorded in Comparative Toxicogenomics Database

LINC02108 is affected by S-(1,2-dichlorovinyl)-L-cysteine [PMID 35811015]; beryllium sulfate [PMID 35679967]; lipopolysaccharide [PMID 35811015].